Commd9 (MGI:MGI:1923751)
Organism: Mus musculus
Type: Gene Ontology causal activity model

Annotated activities:
- Commd9 acts causally upstream of or within cholesterol homeostasis [PMID 26965651]
- Commd9 has no recorded molecular function [GO_REF:0000015]